Curated chemical-gene interactions, Comparative Toxicogenomics Database
Organism: Rattus norvegicus

Effects on cell and tissue processes:
- [Clay affects butyrate metabolic process] which results in decreased abundance of the compound, in Kidney (PMID 34517062)
- [Cisplatin affects carbohydrate metabolic process] which results in increased abundance of the compound, in Serum (PMID 39182635)
- [paclobutrazol affects fatty acid metabolic process] which results in increased abundance of the compound, in Serum (PMID 35298131)

Compound: threonic acid (MeSH C011369)
